N-acetylphosphinothricyl-L-alanyl-L-leucine (cpd33615) in ModelSEED biochemistry

formula C16H28N3O7P, charge -2, mass 405.387; SMILES CC(=O)N[C@@H](CCP(C)(=O)[O-])C(=O)N[C@@H](C)C(=O)N[C@@H](CC(C)C)C(=O)[O-]; InChIKey WOYPKYHYWGAJEK-DRZSPHRISA-L

MetaCyc CPD-18590

Formed in:
- 2 S-Adenosyl-L-methionine + Donor-H2 + N-acetyldemethylphosphinothricyl-L-alanyl-L-leucine <=> S-Adenosyl-homocysteine + L-Methionine + 2 H+ + 5'-Deoxyadenosine + Acceptor + N-acetylphosphinothricyl-L-alanyl-L-leucine (rxn47707)
Consumed in:
- H2O + N-acetylphosphinothricyl-L-alanyl-L-leucine <=> Acetate + 4-(hydroxymethylphosphinyl)-L-2-aminobutanoyl-L-alanyl-L-leucine (rxn41828)